A compound

Properties
* Formula: C21H24O7
* Exact mass: 388.1522
* Mol weight: 388.41

Classification
* Phytochemical compounds > Phenylpropanoids > Lignans > Lignans

Name of this compound: Trachelogenin
KEGG compound C10891
Also called: (-)-Trachelogenin

Cross-references
* CAS: 34209-69-3
* PubChem: 13074
* KNApSAcK: C00000600
* NIKKAJI: J512.147G
